# Trichloroacetic acid
KEGG drug D08633
Also called: Trichloroacetate

Properties:
* Formula: C2HCl3O2
* Exact mass: 161.9042
* Mol weight: 163.38

Efficacy:
* Astringent

Comment:
* Aid in the elimination of condylomata
* Same as: C11150

Cross-references:
* CAS: 76-03-9
* PubChem: 96025317
* ChEBI: 30956
* LigandBox: D08633
* J-GLOBAL: J2.400G
